Up Regulation, FAS
Key event 463, AOP-Wiki

Level of organisation: Molecular
Cell type: hepatocyte
Component: process gene expression (GO:0010467), object fatty acid synthase (PR:000007348), action increased
Upstream events: Activation, LXR
Downstream events: Increased, De Novo FA synthesis

Part of:
- NR1I3 (CAR) suppression leading to hepatic steatosis (AOP 58, as key event)